Type: protein
Organism: Homo sapiens

Targets:
1. [this protein] up-regulates the activity of CTNNB1 by dephosphorylation. PMID 23100427
2. [this protein] down-regulates ALK by dephosphorylation. PMID 17681947
3. [this protein] down-regulates the activity of ARHGAP35 by dephosphorylation at Tyr1105. PMID 16513268

Regulator: PTPRZ1
Identifier: P23471
Protein name: Receptor-type tyrosine-protein phosphatase zeta